A KEGG ortholog group

[Pathways]
- Parkinson disease (map05012)
- Pathways of neurodegeneration - multiple diseases (map05022)

[Diseases]
- Parkinson disease (H00057)
- Lewy body dementia (LBD) (H00066)
- Parkinsonian syndrome (H01600)

[Functional classification]
- KEGG Orthology (KO) > Brite Hierarchies > Protein families: metabolism > Protein kinases
- KEGG Orthology (KO) > Brite Hierarchies > Protein families: genetic information processing > Membrane trafficking
- KEGG Orthology (KO) > Brite Hierarchies > Protein families: signaling and cellular processes > Exosome
- Enzymes > 2. Transferases > 2.7  Transferring phosphorus-containing groups > 2.7.11  Protein-serine/threonine kinases > 2.7.11.1  non-specific serine/threonine protein kinase
- Protein kinases > Serine/threonine kinases: TKL group > LRRK family
- Membrane trafficking > Exocytosis > Calcium ion-dependent exocytosis > Kinases and associated proteins
- Exosome > Exosomal proteins > Exosomal proteins of other body fluids (saliva and urine)

The ortholog described above: leucine-rich repeat kinase 2
KEGG ortholog K08844
Symbol: LRRK2
EC: 2.7.11.1

[Genes in model organisms]
- Homo sapiens (human): LRRK2
- Mus musculus (house mouse): Lrrk2
- Rattus norvegicus (rat): Lrrk2
- Danio rerio (zebrafish): lrrk2

[References]
- Zimprich A et al. Mutations in LRRK2 cause autosomal-dominant parkinsonism with pleomorphic pathology. Neuron 44:601-7 (2004) doi:10.1016/j.neuron.2004.11.005
